Functional gene networks identified using Ingenuity Pathway Analysis (IPA) from differentially expressed genes between the control and experimental discs
An organ culture system to model early degenerative changes of the intervertebral disc II: profiling global gene expression changes. Dessislava Z Markova, et al. Arthritis Res Ther. 2013;15(5):R121-R121. PMC3978582, F5

Functional gene networks identified using Ingenuity Pathway Analysis (IPA) from differentially expressed genes between the control and experimental discs. (A) Network-5: cellular movement, immune cell trafficking, and cell-to-cell signaling and interaction (score 24).

Text mining of the figure suggests these Homo sapiens genes: MAP2, AEBP1, LUM, RELA, NFKB1, HP, BCR, IL23R, CYBB, NOD1, TANK, FGR
